MNXR178541: 4',2,6,7-tetrahydroxyisoflavone-4'-O-methoxytransferase

Reaction: S-adenosyl-L-homocysteine (MNXM1102167) + 4'-methoxy, 2,6,7-trihydroxyisoflavone (MNXM484617) = S-adenosyl-L-methionine (MNXM1363767) + 4',2,6,7-tetrahydroxyisoflavone (MNXM484612)
Not balanced or not checked.
Compounds:
- S-adenosyl-L-homocysteine (MNXM1102167; chebi:57856), C14H20N6O5S, charge 0, SMILES NC1=NC=NC2=C1N=CN2[C@@H]1O[C@H](CSCC[C@H]([NH3+])C(=O)[O-])[C@@H](O)[C@H]1O
- 4'-methoxy, 2,6,7-trihydroxyisoflavone (MNXM484617; seedM:cpd28838)
- S-adenosyl-L-methionine (MNXM1363767; chebi:59789), C15H23N6O5S, charge 1, SMILES C[S+](CC[C@H]([NH3+])C(=O)[O-])C[C@H]1O[C@@H](N2C=NC3=C2N=CN=C3N)[C@H](O)[C@@H]1O
- 4',2,6,7-tetrahydroxyisoflavone (MNXM484612; seedM:cpd28840)
EC numbers: 2.1.1.-

The same reaction in each source database:
- ModelSEED rxn28821 (4',2,6,7-tetrahydroxyisoflavone-4'-O-methoxytransferase; RXN2GG-5229.c): S-Adenosyl-L-methionine + 4',2,6,7-tetrahydroxyisoflavone = S-Adenosyl-homocysteine + H+ + 4'-methoxy, 2,6,7-trihydroxyisoflavone
